Organism: Homo sapiens

Receptors in cell-cell communication lists:
- ADGRL3 (Adhesion G protein-coupled receptor L3): listed by CellChatDB v2, CellPhoneDB v5; ADGRL signalling; cell-cell contact; Signaling by Fibronectin; ligand-receptor; PMID 25728924, 34022279, 27091502, 35907405

Ligand: TENM3+FLRT3